Organism: Myxococcus xanthus (strain DK1622)

Member: 3-deoxy-manno-octulosonate cytidylyltransferase, gene kdsB (MXAN_1100), UniProt Q1DDB3, EC 2.7.7.38
  3-deoxy-alpha-D-manno-oct-2-ulosonate + CTP = CMP-3-deoxy-beta-D-manno-octulosonate + diphosphate [RHEA:23448]
  Location: Cytoplasm
  Function: Activates KDO (a required 8-carbon sugar) for incorporation into bacterial lipopolysaccharide in Gram-negative bacteria.
  Evidence for the pathway: by sequence model

Pathway: lipopolysaccharide biosynthesis (bacterial outer membrane biogenesis) in Myxococcus xanthus (strain DK1622).
